Mitochondrial transfer and its therapeutic potentials
Dysfunctional mitochondria in ageing T cells: a perspective on mitochondrial quality control mechanisms. Lin Luo, et al. EMBO Rep. 2025 Sep;26(18). PMC12457620, F5

Mitochondria can be transferred between cells as another approach to give away mitochondria via multiple pathways, including gap junctions, cell fusion, extracellular vesicles and tunnelling nanotubes. T cells can act as both donors and recipients of mitochondria with such transfers, enhancing metabolic fitness, anti-tumour immunity and cellular rejuvenation. Green arrow with dashed lines indicates proposed therapeutic potential
